Automatic matches of the figure's words to Homo sapiens gene names (unchecked): RHOA, CTNNB1, CDH5

Caption: Schematics of the effect of Pseudomonas aeruginosa on the lung endothelial barrier. Our model diagrams the P. aeruginosa–induced signaling pathway that leads to an increase in lung endothelial permeability. ExoS and ExoT, two cytotoxins from the type III secretion system of P. aeruginosa, increase lung endothelial permeability via the inhibition of Rac1 and the activation of the RhoA/αvβ5 signaling.
Paper: Role of Small GTPases and αvβ5 Integrin in Pseudomonas aeruginosa–Induced Increase in Lung Endothelial Permeability. Michael T. Ganter, et al. Am J Respir Cell Mol Biol. 2009 Jan;40(1):108-118. PMC2606944, Figure 9.
Pathway figure: Role of Small GTPases and AvB5 Integrin in Pseudomonas aeruginosa–Induced Increase in Lung Endothelial Permeability
